Biosynthesis of ectoine in Methylomicrobium kenyense

Organism: Methylomicrobium kenyense (NCBI taxon 269709)
Biosynthetic class: other
Locus: DQ238213.1
Annotation: completeness unknown, quality questionable.

Compounds
- ectoine: C6H10N2O2, 142.0742 Da; SMILES CC1=NCC[C@H](N1)C(=O)O; database ids pubchem:126041

Genes, in cluster order
- ectA (ABB30170.1; 164 aa, + strand): L-2,4-diaminobutyric acid acetyl transferase
- ectB (ABB30171.1; 436 aa, + strand): L-2,4-diaminobutyric acid acetyl transferase. predicted role: biosynthetic, additional; domain order Aminotran_3
- ectC (ABB30172.1; 134 aa, + strand): ectoine synthase. predicted role: biosynthetic; domains ectoine_synt
- ABB30173.1 (151 aa, + strand): hypothetical protein

References: doi:10.1007/s00792-011-0396-x